Protein: Tardbp (TAR DNA binding protein)
Species: Mus musculus
Database: PhosphoSitePlus regulatory sites
Protein type: RNA-binding
UniProt: Q921F2

Modified sites with a known effect (3):
- S48 phosphorylation: LRYRNPVsQCMRGVR | domain TDP43_N | function: intracellular localization | PMID 38422113
- S409 phosphorylation: GSSMDSKsSGWGM__ | function: ubiquitination | process: apoptosis, induced | protein binding: DROSHA (disrupted); hnRNP P2 (disrupted) | note: Phosphorylated, ubiqitinated protein forms insoluble aggregates.; disrupts interaction between Drosha and FUS | PMID 23840565; 26102026
- S410 phosphorylation: SSMDSKSsGWGM___ | function: ubiquitination | process: apoptosis, induced | protein binding: DROSHA (disrupted); hnRNP P2 (disrupted) | note: Phosphorylated, ubiqitinated protein forms insoluble aggregates.; disrupts interaction between Drosha and FUS | PMID 23840565; 26102026
